Tyrindoxyl sulfate
KEGG compound C17086

[Properties]
- Formula: C9H8BrNO4S2
- Exact mass: 336.9078
- Mol weight: 338.1981

[Cross-references]
- CAS: 74626-31-6
- PubChem: 96023561
- ChEBI: 80916
- NIKKAJI: J2.805.630C
